CHMP4C
Organism: Homo sapiens

Complexes listed under this subunit:
1. CHMP4C x4, PTPN23 x4 [PDB; PDB:5mk3]
2. PDCD6IP, CHMP4C [PDB; PDB:3c3r, PDB:5v3r, PDB:5wa1]